Ubiquitin Complex

Organism: Homo sapiens

Subunits
Polyubiquitin-B (UBB, UniProt P0CG47). Ubiquitin: Exists either covalently attached to another protein, or free (unanchored). When covalently bound, it is conjugated to target proteins via an isopeptide bond either as a monomer (monoubiquitin), a polymer linked via different Lys residues of the ubiquitin (polyubiquitin chains) or a linear polymer linked via the initiator Met of the ubiquitin (linear polyubiquitin chains). Polyubiquitin chains, when attached to a target protein, have different functions depending on the Lys residue of the ubiquitin that is linked: Lys-6-linked may be involved in DNA repair; Lys-11-linked is involved in ERAD (endoplasmic reticulum-associated degradation) and in cell-cycle regulation; Lys-29-linked is involved in lysosomal degradation; Lys-33-linked is involved in kinase modification; Lys-48-linked is involved in protein degradation via the proteasome; Lys-63-linked is involved in endocytosis, DNA-damage responses as well as in signaling processes leading to activation of the transcription factor NF-kappa-B. Linear polymer chains formed via attachment by the initiator Met lead to cell signaling. Ubiquitin is usually conjugated to Lys residues of target proteins, however, in rare cases, conjugation to Cys or Ser residues has been observed. When polyubiquitin is free (unanchored-polyubiquitin), it also has distinct roles, such as in activation of protein kinases, and in signaling.
Ubiquitin D (UBD, UniProt O15205). Ubiquitin-like protein modifier which can be covalently attached to target protein and subsequently leads to their degradation by the 26S proteasome, in a NUB1-dependent manner. Probably functions as a survival factor. Conjugation ability activated by UBA6. Promotes the expression of the proteasome subunit beta type-9 (PSMB9/LMP2). Regulates TNF-alpha-induced and LPS-mediated activation of the central mediator of innate immunity NF-kappa-B by promoting TNF-alpha-mediated proteasomal degradation of ubiquitinated-I-kappa-B-alpha. Required for TNF-alpha-induced p65 nuclear translocation in renal tubular epithelial cells (RTECs). May be involved in dendritic cell (DC) maturation, the process by which immature dendritic cells differentiate into fully competent antigen-presenting cells that initiate T-cell responses. Mediates mitotic non-disjunction and chromosome instability, in long-term in vitro culture and cancers, by abbreviating mitotic phase and impairing the kinetochore localization of MAD2L1 during the prometaphase stage of the cell cycle. May be involved in the formation of aggresomes when proteasome is saturated or impaired. Mediates apoptosis in a caspase-dependent manner, especially in renal epithelium and tubular cells during renal diseases such as polycystic kidney disease and Human immunodeficiency virus (HIV)-associated nephropathy (HIVAN).
Polyubiquitin-C (UBC, UniProt P0CG48)

Reactions it takes part in
[Ubiquitin-like modifier-activating enzyme 1 (E1):Ubiquitin Complex] => Ubiquitin-like modifier-activating enzyme 1 (E1)
[Ubiquitin Complex:Ubiquitin-conjugating enzyme E2 E1] => Ubiquitin-conjugating enzyme E2 E1
[Ubiquitin Complex:Ubiquitin-conjugating enzyme E2 E1] => [Protein Substrates:Ubiquitin Complex]
[Protein Substrates:Ubiquitin Complex] => [Protein Substrates:Ubiquitin Complex]
[Protein Substrates:Ubiquitin Complex] + 26S proteasome => [26S proteasome:Ubiquitin Complex:Protein Substrates]
[26S proteasome:Ubiquitin Complex:Protein Substrates] => Peptide; catalysed by Deubiquitinating enzyme 1
[26S proteasome:Ubiquitin Complex:Protein Substrates] => Ubiquitin Complex; catalysed by Deubiquitinating enzyme 1
[26S proteasome:Ubiquitin Complex:Protein Substrates] => Peptide

Regulation
Ubiquitin with ATP activates (+) [Ubiquitin-like modifier-activating enzyme 1 (E1):Ubiquitin Complex]
Ubiquitin-like modifier-activating enzyme 1 with ATP activates (+) [Ubiquitin-like modifier-activating enzyme 1 (E1):Ubiquitin Complex]
Ubiquitin-like modifier-activating enzyme 1 with ATP activates (+) Ubiquitin Complex
Ubiquitin Complex activates (+) [Ubiquitin-like modifier-activating enzyme 1 (E1):Ubiquitin Complex]
Ubiquitin-conjugating enzyme E2 E1 activates (+) [Ubiquitin-like modifier-activating enzyme 1 (E1):Ubiquitin Complex]
[Ubiquitin-like modifier-activating enzyme 1 (E1):Ubiquitin Complex] activates (+) [Ubiquitin Complex:Ubiquitin-conjugating enzyme E2 E1]
E3 ubiquitin-protein ligase CHIP (E3) activates (+) [Ubiquitin Complex:Ubiquitin-conjugating enzyme E2 E1]
Protein Substrates activates (+) [Ubiquitin Complex:Ubiquitin-conjugating enzyme E2 E1]
[Ubiquitin Complex:Ubiquitin-conjugating enzyme E2 E1] activates (+) [Protein Substrates:Ubiquitin Complex]